Pathway figure: Liver Ischemia and Reperfusion Injury: New Insights Into Mechanisms of Innate – Adaptive Immune-Mediated Tissue Inflammation
Paper: Liver Ischemia and Reperfusion Injury: New Insights Into Mechanisms of Innate – Adaptive Immune-Mediated Tissue Inflammation. Yuan Zhai, et al. Am J Transplant. ;11(8):1563-1569. PMC3658307, Figure 2
Possible Homo sapiens genes, matched automatically to the figure's text: CD40, STAT4, CXCR3, TLR9, TLR4, IL1B, CCL2, CXCL10, CXCL8, HMGB1, CD1D

Caption: In the first phase of liver IRI, the ischemia insult induces necrotic cell death, which in turn provide diverse “danger” molecules, such as HMGB1 and DNA fragments to activate innate TLR4, RAGE and TLR9 signaling on KCs/DCs and neutrophils. T cells, particularly CD4 Th1 effectors, may also facilitate local innate immune activation via CD154-CD40 pathway. In the second phase of liver IRI, IFN-γ produced by T cells, NKT and NK cells enhances innate immune activation. In addition, CD1d and CD39 activate NKT and NK cells, respectively. The activation progresses via positive and negative regulatory loops. The pro-inflammatory milieu, composed of TNF-α, IL-1β, IL-6, IL-12, CXCL10, CCL2, CXCL8 and ROS, further activates local and recruits circulating immune cells, which promote cytotoxicity against liver parenchymal cells. Meanwhile, IL-10 counter-regulates the sustained pro-inflammatory activation, whereas adenosine receptor 2A inhibits NKT cell activation. Type II NKT cells may also down-regulate IFN-γ production by pro-inflammatory type I NKT cells.
